Reaction: (R,R)-tartrate carboxy-lyase (D-glycerate-forming)
KEGG reaction R01751

Equation:
(R,R)-Tartaric acid <=> D-Glycerate + CO2

Compounds:
  CO2 (C00011, CO2)
  D-Glycerate (C00258, C3H6O4)
  (R,R)-Tartaric acid (C00898, C4H6O6)

Substrate-product pairs:
  D-Glycerate / (R,R)-Tartaric acid (RC00594)

Enzymes:
  tartrate decarboxylase (EC 4.1.1.73)

Orthologs:
  tartrate dehydrogenase/decarboxylase / D-malate dehydrogenase (ttuC, dmlA, K07246): E. coli dmlA

Cross-references:
  RHEA: 13320
